Pathway figure: Role of macrophage, fibroblast and endothelial cell pathways in MAIT cells
Paper: Differences in the molecular signatures of mucosal-associated invariant T cells and conventional T cells. Daeui Park, et al. Sci Rep. 2019;9:7094. PMC6506535, F4
Automatic matches of the figure's words to Homo sapiens gene names (unchecked): TNF, LTBR, IL17RA, IL17RC, SOCS1, JAK2, SOCS3, RELA, STAT3, ICAM1, MYD88

Caption: Role of macrophage, fibroblast and endothelial cell pathways in MAIT cells. IPA analysis of DEGs of MAIT cells in comparison with conventional T cells showed a functionally activated MAIT cell signaling pathway in association with macrophage, fibroblast and endothelial cell roles in rheumatoid arthritis. MAIT cells regulate NF-kB activity through TLRs and LT-BRs in the innate immune system while also regulating the NF-kB signaling pathway through receptors for IL-17 cytokines. The box indicates the gene involved in the biological pathway. The red box represents upregulated genes, but the green box shows downregulated genes. The purple box indicates already known important genes in each biological pathway. The information was obtained from the IPA database. A black (white) box indicates that there is no expression data from the RNA-seq experiments. Solid lines provide evidence of the directed interaction between two genes. However, the dotted line indicates the in-directed interaction.
